Citrate (pro-3S)-lyase (thiol form) (cpd12512) in ModelSEED biochemistry

formula HRS, charge 0, mass 34.0; SMILES *S

Synonyms: [Citrate (pro-3S)-lyase](thiol form)

KEGG C04298

Formed in:
- H2O + Citrate (pro-3S)-lyase (acetyl form) <=> Acetate + H+ + Citrate (pro-3S)-lyase (thiol form) (rxn06695, EC 3.1.2.16)
Consumed in:
- ATP + Acetate + Citrate (pro-3S)-lyase (thiol form) <=> PPi + AMP + Citrate (pro-3S)-lyase (acetyl form) (rxn06694, EC 6.2.1.22)